Death ligand pathway
Apoptosis: A Target for Anticancer Therapy. Claire M. Pfeffer, et al. Int J Mol Sci. 2018 Feb;19(2):448. PMC5855670, Figure 2

The extrinsic pathway begins with a death ligand docking on a death receptor. An adaptor protein binds to the receptor. DISC (death-inducing signaling complex) is formed from the adaptor protein and procaspases-8 and -10. Caspase-8 becomes activated which activates caspases-3, -6 and -7 and BID (BH3 interacting-domain death agonist). BID goes on to activate BAX and BAK which activates the intrinsic pathway. Caspases-3, -6 and -7 are the executioner caspases that result in cell death. Arrows represent activation and T bars represent inhibition.

Candidate Homo sapiens genes, from OCR of the figure and alias matching: FADD, TRADD, BID, XIAP
